Biliverdine
organism not stated, Comparative Toxicogenomics Database, MeSH D001664

Biliverdine results in decreased activity of protein:
- HMOX1 (PMID 15741166)

Interactions in context:
- [BLVRA protein results in increased metabolism of Biliverdine] which results in increased abundance of Bilirubin (PMID 18657588)
- BLVRA protein results in increased reduction of Biliverdine (PMID 15741166)
- CYP2A5 protein results in increased chemical synthesis of Biliverdine (PMID 22859313)
- [CYP2A5 protein results in increased oxidation of Bilirubin] which results in increased chemical synthesis of Biliverdine (PMID 22859313)
- HMOX1 protein results in increased abundance of Biliverdine (PMID 22492492)
- HMOX1 protein results in increased chemical synthesis of Biliverdine (PMID 12783778, 15582353, 16462769)
- [HMOX1 protein results in increased metabolism of Heme] which results in increased abundance of Biliverdine (PMID 18657588)
- [HMOX1 protein results in increased metabolism of Heme] which results in increased chemical synthesis of Biliverdine (PMID 12051994, 15803024)
- [[HMOX1 protein results in increased metabolism of Heme] which results in increased chemical synthesis of Biliverdine] which results in increased chemical synthesis of Bilirubin (PMID 12051994)
- [HMOX1 results in increased degradation of Heme] which results in increased chemical synthesis of Biliverdine (PMID 14504288)
- PTGDS protein binds to Biliverdine (PMID 22043816)
